6-phospho-D-gluconate
Type: small molecule
Organism: Homo sapiens
Identifier: CHEBI:16863

Targets:
6-phospho-D-gluconate (small molecule) up-regulates the quantity of D-ribulose 5-phosphate (small molecule) as its precursor. PMID 34775382